Organism: Streptococcus agalactiae serotype Ia (strain ATCC 27591 / A909 / CDC SS700)

Sub-pathway: CoA from (R)-pantothenate
Step 1 of 5: Pantothenate kinase, gene coaA (SAK_1046), UniProt Q3K1D6, EC 2.7.1.33
  (R)-pantothenate + ATP = (R)-4'-phosphopantothenate + ADP + H(+) [RHEA:16373]
  Location: Cytoplasm
  Evidence for the pathway: by sequence model
Step 4 of 5: Phosphopantetheine adenylyltransferase, gene coaD (SAK_0555), UniProt Q3K2R6, EC 2.7.7.3
  (R)-4'-phosphopantetheine + ATP + H(+) = 3'-dephospho-CoA + diphosphate [RHEA:19801]
  Cofactors: Mg(2+)
  Location: Cytoplasm
  Function: Reversibly transfers an adenylyl group from ATP to 4'-phosphopantetheine, yielding dephospho-CoA (dPCoA) and pyrophosphate.
  Evidence for the pathway: by sequence model
Step 5 of 5: Dephospho-CoA kinase, gene coaE (SAK_1518), UniProt Q3K029, EC 2.7.1.24
  3'-dephospho-CoA + ATP = ADP + CoA + H(+) [RHEA:18245]
  Location: Cytoplasm
  Evidence for the pathway: by sequence model

Pathway: coenzyme A biosynthesis (cofactor biosynthesis) in Streptococcus agalactiae serotype Ia (strain ATCC 27591 / A909 / CDC SS700).
